# High-throughput cluster 100
Organism: Saccharomyces cerevisiae S288C
Source: YHTP2008, clusters from affinity purification and mass spectrometry

Subunits:
- PSF1
- PSF2
- PSF3
- SLD5

Related known complex: GINS complex